dynactin 5
KEGG ortholog K10427
Symbol: DCTN5

Pathways
Phagosome (map04145)
Motor proteins (map04814)
Vasopressin-regulated water reabsorption (map04962)
Amyotrophic lateral sclerosis (map05014)
Huntington disease (map05016)
Pathways of neurodegeneration - multiple diseases (map05022)
Salmonella infection (map05132)

Functional classification
KEGG Orthology (KO) > Brite Hierarchies > Protein families: genetic information processing > Chromosome and associated proteins
KEGG Orthology (KO) > Brite Hierarchies > Protein families: signaling and cellular processes > Cytoskeleton proteins
Chromosome and associated proteins > Eukaryotic type > Centrosome formation proteins > Microtubules and associated factors > Dynactin complex
Cytoskeleton proteins > Eukaryotic cytoskeleton proteins > Microtubules > Tubulin-binding proteins > Dynactins

Genes in model organisms
Homo sapiens (human): DCTN5
Mus musculus (house mouse): Dctn5
Drosophila melanogaster (fruit fly): DCTN5-p25
Caenorhabditis elegans (nematode): dnc-5
Rattus norvegicus (rat): Dctn5
Danio rerio (zebrafish): dctn5

References
Eckley DM et al. Analysis of dynactin subcomplexes reveals a novel actin-related protein associated with the arp1 minifilament pointed end. J Cell Biol 147:307-20 (1999) doi:10.1083/jcb.147.2.307
